Antimony Sodium Gluconate
Homo sapiens, Comparative Toxicogenomics Database, MeSH D000967

Antimony Sodium Gluconate results in decreased expression of mRNA:
- CCL2, IFNG, IL10, IL1B, IL4, TNF (PMID 20102417)
- EPO (PMID 9531339)

Antimony Sodium Gluconate results in decreased expression of protein:
- TNFRSF1A, TNFRSF1B (PMID 7844400)
- BCL6 (PMID 27546522)
- EPO (PMID 9531339)

Antimony Sodium Gluconate results in increased expression of protein:
- IFNGR1 (PMID 12803856)
- ITGAM (PMID 12399974)

Antimony Sodium Gluconate results in increased expression of mRNA:
- IFNGR1 (PMID 12803856)

Antimony Sodium Gluconate results in decreased activity of protein:
- PTPN6 (PMID 12399974)

Interactions in context:
- [Antimony Sodium Gluconate co-treated with Amphotericin B] results in increased expression of IFNG protein (PMID 17911647)
- [Antimony Sodium Gluconate co-treated with Amphotericin B] results in decreased expression of IL10 protein (PMID 17911647)
- [Antimony Sodium Gluconate co-treated with Amphotericin B] results in decreased expression of TGFB1 protein (PMID 17911647)
